# nanR regulon

Organism: Escherichia coli str. K-12 substr. MG1655
Source: Abasy Atlas

Activated targets (1):
- fimB (b4312), regulator for fimA: strong evidence

Repressed targets (10):
- nanK (b3222), N-acetylmannosamine kinase: strong evidence
- nanM (b4310), N-acetylneuraminate mutarotase: strong evidence
- nanA (b3225), N-acetylneuraminate lyase: strong evidence
- nanC (b4311), N-acetylneuraminic acid outer membrane channel: strong evidence
- nanE (b3223), predicted N-acetylmannosamine-6-phosphate epimerase: strong evidence
- nanY, 2,7-anhydro-N-acetylneuraminate hydratase: strong evidence
- nanX, 2,7-anhydro-N-acetylneuraminate transporter NanX: strong evidence
- nanQ, N-acetylneuraminate anomerase: strong evidence
- nanS (b4309), probable 9-O-acetyl-N-acetylneuraminate esterase: strong evidence
- nanT (b3224), N-acetylneuraminate:H+ symporter: strong evidence

Regulator gene: b3226, DNA-binding transcriptional dual regulator NanR
